Organism: Homo sapiens

Receptors in cell-cell communication lists:
1. GRID2 (Glutamate receptor ionotropic, delta-2): listed by ConnectomeDB2025; inferred from the human pair; PMID 22117778
2. NRXN1 (Neurexin-1): listed by ConnectomeDB2025; inferred from the human pair; PMID 36205393
3. NRXN3 (Neurexin-3): listed by ConnectomeDB2025; inferred from the human pair; PMID 36205393

Ligand: CBLN2
Protein name: Cerebellin-2